EC 1.7.2.5: nitric oxide reductase (cytochrome c) (BRENDA) (part 1 of 4)
Synonyms: Anor, ba3-oxidase, c-type nitric oxide reductase, cNOR, Cnor1, Cnor2, flavorubredoxin, FlRd, Fnor, FprA, nitric oxide reductase, nitric oxide reductase cytochrome, nitric oxide-reductase, nitrogen oxide reductase, NO reductase, NO-reductase, NOR, NorB, NorBC, NorC, NorCB, NorZ, P450nor, qCuANOR, qNOR, respiratory nitric oxide reductase, respiratory NO reductase, S-NOR, scavenging nitric oxide reductase, Tnor
KEGG pathways: Microbial metabolism in diverse environments; Nitrogen metabolism
MetaCyc pathways: nitrate reduction I (denitrification); nitrate reduction VII (denitrification); nitrifier denitrification

Protein in Paracoccus denitrificans: studied in [Pinakoulaki 2002, Field 2002, Hendriks 2002, Oubrie 2002, Butland 2001, Koutny 2000, Hendriks 2000, Koutny 1999, Girsch 1997, Turk 1992, Dermastia 1991, Carr 1990a, Carr 1990b, Carr 1989, Carr 1988, Shapleigh 1985, Wasser 2005, Groenberg 2004, Thorndycroft 2007, Flock 2006, Flock 2005, Blomberg 2006a, Collman 2006, Zumft 2005, Kapetanaki 2008]; studied in [Flock 2009, Field 2008, Blomberg 2017b, Kahle 2019]; strain ATCC 35512 formerly Thiosphaera pantotropha [Fujiwara 1996]; strain ATCC 19367 [Shapleigh 1987]; norC (Q51662) (small subunit encoded by gene norC) [ter Beek 2013]
Natural substrates and products in Paracoccus denitrificans: 2 nitric oxide + reduced acceptor -> nitrous oxide + acceptor + H2O [Pinakoulaki 2002, Hendriks 2002, Oubrie 2002, Butland 2001, Koutny 2000, Koutny 1999, Girsch 1997, Fujiwara 1996, Turk 1992, Dermastia 1991, Carr 1990a, Carr 1990b, Carr 1989, Shapleigh 1987, Carr 1988, Shapleigh 1985]; 2 nitric oxide + reduced acceptor -> nitrous oxide + acceptor + H2O (key step in the pathway of denitrification that uses N-oxyanions and N-oxides as respiratory electron acceptors) [Field 2002]; 2 nitric oxide + reduced acceptor -> nitrous oxide + acceptor + H2O (cytochrome c as mediator) [Hendriks 2000]; NO + reduced acceptor -> N2O + H2O + acceptor [Wasser 2005, Groenberg 2004]; nitric oxide + reduced pseudoazurin -> nitrous oxide + pseudoazurin + H2O [Thorndycroft 2007]; 2 nitric oxide + 2 ferrocytochrome c + 2 H+ -> nitrous oxide + 2 ferricytochrome c + H2O [ter Beek 2013, Blomberg 2017b, Kahle 2019]
Substrates and products in Paracoccus denitrificans: 2 nitric oxide + reduced acceptor -> nitrous oxide + acceptor + H2O [Field 2002, Thorndycroft 2007, Flock 2006, Flock 2005, Blomberg 2006a, Collman 2006]; 2 nitric oxide + reduced acceptor -> nitrous oxide + acceptor + H2O (investigation of proton and electron pathways, electron-transfer pathways are similar to those in oxygen-reducing heme-copper oxidases) [Hendriks 2002]; 2 nitric oxide + reduced acceptor -> nitrous oxide + acceptor + H2O (ascorbate, phenazine methosulfate and horse heart cytochrome c as the electron donor/mediator system) [Butland 2001, Girsch 1997]; 2 nitric oxide + reduced acceptor -> nitrous oxide + acceptor + H2O (as electron donors phenazine methosulfate, N,N,N',N'-tetramethyl-1,4-benzendiamine, N,N,N',N'-tetramethyl-1,4-benzendiamine together with horse cytochrome c) [Koutny 2000]; 2 nitric oxide + reduced acceptor -> nitrous oxide + acceptor + H2O (N,N,N',N'-tetramethyl-1,4-benzendiamine/ascorbate as electron donors) [Koutny 1999]; 2 nitric oxide + reduced acceptor -> nitrous oxide + acceptor + H2O (cytochrome c as mediator) [Girsch 1997]; 2 nitric oxide + reduced acceptor -> nitrous oxide + acceptor + H2O (ferrocytochrome c-550 as electron donor) [Fujiwara 1996]; 2 nitric oxide + reduced acceptor -> nitrous oxide + acceptor + H2O (phenazine methosulfate and dithiothreitol as electron donors) [Turk 1992]; 2 nitric oxide + reduced acceptor -> nitrous oxide + acceptor + H2O (ascorbate/phenazine methosulfate, N,N,N',N'-tetramethyl-1,4-benzendiamine/ascorbate, 2,3,5,6-tetramethyl-1,4-benzendiamine/ascorbate and NADH as electron donors) [Dermastia 1991]; 2 nitric oxide + reduced acceptor -> nitrous oxide + acceptor + H2O (isoascorbate/2,3,5,6-tetramethyl-1,4-benzendiamine as electron donors and horse heart cytochrome c as mediator) [Carr 1990b]; 2 nitric oxide + reduced acceptor -> nitrous oxide + acceptor + H2O (NADH, succinate or isoascorbate plus 2,3,5,6-tetramethyl-1,4-benzendiamine as electron donors) [Carr 1989]; 2 nitric oxide + reduced acceptor -> nitrous oxide + acceptor + H2O (ascorbate plus 2,3,5,6-tetramethyl-1,4-benzendiamine as electron donors) [Shapleigh 1987]; 2 nitric oxide + reduced acceptor -> nitrous oxide + acceptor + H2O (NADH, succinate or ascorbate plus 2,3,5,6-tetramethyl-1,4-benzendiamine as electron donors in membrane vesicles) [Carr 1988]; O2 + reduced cytochrome c -> H2O + cytochrome c [Flock 2005]; nitric oxide + oxidized acceptor + H+ -> nitrous oxide + reduced acceptor + H2O [Flock 2009]
Substrates and products in Paracoccus denitrificans: O2 + reduced acceptor + H+ -> H2O + oxidized acceptor [Flock 2009]; nitric oxide + reduced N,N,N',N'-tetramethyl-p-phenylenediamine -> nitrous oxide + oxidized N,N,N',N'-tetramethyl-p-phenylenediamine + H2O [Field 2008]; nitric oxide + reduced phenazine methosulfate -> nitrous oxide + oxidized phenazine methosulfate + H2O [Field 2008]; nitric oxide + reduced pseudoazurin -> nitrous oxide + oxidized pseudoazurin + H2O [Field 2008]; NO reduction takes place in the NorB subunit that contains three redox centers: two b-type hemes (hemes b and b3) and a non-heme iron (FeB). Heme b3 and the non-heme iron form the binuclear center, where nitric oxide is bound and reduced. Determination of reduction rates of the cNOR variants with O2 and NO [ter Beek 2013]; 2 nitric oxide + 2 reduced bovine heart cytochrome c + 2 H+ -> nitrous oxide + 2 oxidized bovine heart cytochrome c + H2O [Kahle 2019]
Cofactors in Paracoccus denitrificans: heme [Pinakoulaki 2002, Oubrie 2002, Butland 2001, Koutny 2000, Hendriks 2000, Koutny 1999, Girsch 1997, Fujiwara 1996, Turk 1992, Dermastia 1991, Carr 1990a, Carr 1990b, Carr 1989, Groenberg 2004, Blomberg 2006a, Collman 2006, Flock 2009]; NADH [Hendriks 2000, Dermastia 1991, Carr 1989, Carr 1988]; heme b [Wasser 2005, Blomberg 2017b]; heme c [Wasser 2005, Blomberg 2017b]; heme (two low-spin hemes c and b, one high-spin heme b3, and a non-heme iron FeB) [Flock 2005]; heme (heme-ligand recombination in this enzyme is considerably faster than in heme-copper oxidases and is consistent with a more confined configuration of the active site) [Kapetanaki 2008]; cytochrome (NorBC is a two subunit cytochrome bc complex) [Field 2008]; heme (subunit NorB contains a magnetically isolated low-spin heme b) [Field 2008]; cytochrome (heme containing) [ter Beek 2013]; heme (NO reduction takes place in the NorB subunit that contains three redox centers: two b-type hemes (hemes b and b3) and a non-heme iron (FeB). Heme b3 and the non-heme iron form the binuclear center, where nitric oxide is bound and reduced) [ter Beek 2013]; cytochrome c [Blomberg 2017b, Kahle 2019]; heme b3 [Blomberg 2017b, Kahle 2019]
Metals and ions in Paracoccus denitrificans: Fe (2 heme b, 1 heme c and 1 non-heme) [Pinakoulaki 2002, Oubrie 2002, Koutny 2000, Girsch 1997]; Fe (heme c is six-coordinate, low-spin and in the NorC subunit and NorB contains one six-coordinate, low-spin heme b and a five-coordinate, high-spin heme b3, which, together with a non-heme iron atom, forms the dinuclear NO reduction site) [Pinakoulaki 2002, Oubrie 2002]; Fe (the dinuclear NO reduction site Fe-O-Fe can adopt two different conformations named open and closed, closed is the dominant one) [Pinakoulaki 2002]; Fe (heme c is bound via an Cys-Xxx-Xxx-Cys-His heme-binding motif) [Oubrie 2002]; Fe [Butland 2001, Hendriks 2000, Koutny 1999, Turk 1992, Dermastia 1991, Carr 1990a, Carr 1990b, Carr 1989]; Fe (contains 24.9 nmol heme b and 14.2 nmol heme c per mg protein) [Fujiwara 1996]; Iron (NorCB contains one high-spin and one low-spin heme b, one low-spin heme c and a non-heme iron, i.e. FeB, per enzyme) [Wasser 2005]; Iron (NorCB contains heme and non heme iron) [Groenberg 2004]; Iron (contains heme and non-heme iron) [Kapetanaki 2008]; Ca2+ (required) [ter Beek 2013]; Fe2+ (heme and non-heme iron) [ter Beek 2013]; Ca2+ (contains Ca2+) [Blomberg 2017b]; Fe (the enzyme contains a non-heme iron FeB) [Kahle 2019]
Inhibitors (-) in Paracoccus denitrificans: NO (substrate inhibition) [Koutny 2000, Koutny 1999, Girsch 1997]; KCN (50% inhibition at 0.3 mM) [Fujiwara 1996]; NO (reversible inhibition) [Dermastia 1991]; Antimycin (100% inhibition at 0.005 mg per mg vesicle protein, no inhibition with isoascorbate plus 2,3,5,6-tetramethyl-1,4-benzendiamine as electron donors) [Carr 1989]; Myxothiazol (100% inhibition at 200 ng per mg vesicle protein, no inhibition with isoascorbate plus 2,3,5,6-tetramethyl-1,4-benzendiamine as electron donors) [Carr 1989]; Triton X-100 (5% Triton X-100 results in complete inactivation after 4-5 h) [Shapleigh 1987]; antimycin A (100% inhibition at 0.0075 mg per ml, no inhibition with ascorbate plus 2,3,5,6-tetramethyl-1,4-benzendiamine as electron donors) [Shapleigh 1985]; CN- (10 mM, 50% inhibition) [Groenberg 2004]
Ki in Paracoccus denitrificans: 0.0135 mM for NO [Girsch 1997]
KM in Paracoccus denitrificans: 0.00025 mM for NO [Fujiwara 1996]; 0.027 mM for pseudoazurin (apparent KM of native enzyme) [Thorndycroft 2007]; 0.035 mM for pseudoazurin (apparent KM of recombinant enzyme) [Thorndycroft 2007]
kcat in Paracoccus denitrificans: 33.33 s-1 for NO [Groenberg 2004]; 0.88 s-1 for pseudoazurin (mutant E122Q) [Thorndycroft 2007]; 1.01 s-1 for pseudoazurin (mutant E198A) [Thorndycroft 2007]; 1.27 s-1 for pseudoazurin (mutant E125D) [Thorndycroft 2007]; 1.3 s-1 for pseudoazurin (recombinant wild type enzyme) [Thorndycroft 2007]; 2.58 s-1 for pseudoazurin (mutant E267A) [Thorndycroft 2007]; 5.18 s-1 for pseudoazurin (mutant E125A) [Thorndycroft 2007]; 7 s-1 for pseudoazurin (mutant E122D) [Thorndycroft 2007]; 9.43 s-1 for pseudoazurin (mutant E125Q) [Thorndycroft 2007]; 10.2 s-1 for pseudoazurin (mutant E122A) [Thorndycroft 2007]; 15 s-1 for pseudoazurin (native wild type enzyme) [Thorndycroft 2007]; 27.67 s-1 for pseudoazurin (mutant E202A) [Thorndycroft 2007]; 58.52 s-1 for pseudoazurin (mutant E122D) [Thorndycroft 2007]; 70.38 s-1 for pseudoazurin (recombinant wild type enzyme) [Thorndycroft 2007]; 40 s-1 for nitric oxide (at neutral pH) [Flock 2006]
Specific activity in Paracoccus denitrificans: 25.8 µmol/min/mg (with ascorbate, phenazine methosulfate and cytochrome c as electron donors) [Girsch 1997]; 10 µmol/min/mg (at pH 6.5) [Dermastia 1991]; 22 µmol/min/mg (at pH 5.0) [Dermastia 1991]; 11 µmol/min/mg [Carr 1990b]; 0.58 µmol/min/mg [Carr 1989]; 0.0033 µmol/min/mg (with ascorbate and 2,3,5,6-tetramethyl-1,4-benzoquinone as electron donors) [Shapleigh 1987]
Function in Paracoccus denitrificans: evolution (NORs are members of the heme-copper oxidase (HCuO) superfamily) [ter Beek 2013]; roles of conserved residues in the proton transfer, overview [ter Beek 2013]
Localisation in Paracoccus denitrificans: membrane [Pinakoulaki 2002, Hendriks 2002, Koutny 2000, Hendriks 2000, Girsch 1997, Carr 1990b, Carr 1989, Shapleigh 1987, Shapleigh 1985, Wasser 2005, Groenberg 2004, Thorndycroft 2007, Flock 2006, Collman 2006]; membrane (NorBC is a complex integral membrane protein) [Field 2008]; membrane (an integral membrane protein) [ter Beek 2013]
Variants in Paracoccus denitrificans: E202A (70-85% activity of wild-type) [Butland 2001]; E122A (substitution leads to an almost complete loss of NOR activity) [Thorndycroft 2007]; E122D (substitution mutant retains 83.2% of the activity of the wild-type enzyme) [Thorndycroft 2007]; E122Q (substitution mutant retains 1.3% of the activity of the wild-type enzyme) [Thorndycroft 2007]; E125A (substitution leads to an almost complete loss of NOR activity) [Thorndycroft 2007]; E125D (substitution leads to an almost complete loss of NOR activity) [Thorndycroft 2007]; E125Q (substitution mutant retains 13.4% of the activity of the wild-type enzyme) [Thorndycroft 2007]; E198A (substitution mutant retains 1.5% of the activity of the wild-type enzyme) [Thorndycroft 2007]; E202A (substitution mutant retains 39.3% of the activity of the wild-type enzyme) [Thorndycroft 2007]; E267A (substitution mutant retains 3.6% of the activity of the wild-type enzyme) [Thorndycroft 2007]; E198A (the mutation is involved in terminating the proton pathway in the region close to the active site in NOR) [Flock 2009]; E267A (the mutation is involved in terminating the proton pathway in the region close to the active site in NOR) [Flock 2009]; D185A (site-directed mutagenesis, mutation of a conserved residue involved in the proton transfer, kinetics compared to the wild-type) [ter Beek 2013]; D185E (site-directed mutagenesis, mutation of a conserved residue involved in the proton transfer, kinetics compared to the wild-type) [ter Beek 2013]; D185N (site-directed mutagenesis, mutation of a conserved residue involved in the proton transfer, kinetics compared to the wild-type) [ter Beek 2013]; E58Q (site-directed mutagenesis, mutation of a conserved residue involved in the proton transfer, kinetics compared to the wild-type) [ter Beek 2013]; E78F (site-directed mutagenesis, the mutant does not express) [ter Beek 2013]; K54A (site-directed mutagenesis, mutation of a conserved residue involved in the proton transfer, kinetics compared to the wild-type) [ter Beek 2013]; N47F (site-directed mutagenesis, mutation of a conserved residue involved in the proton transfer, kinetics compared to the wild-type) [ter Beek 2013]; N47L (site-directed mutagenesis, mutation of a conserved residue involved in the proton transfer, kinetics compared to the wild-type) [ter Beek 2013]; Q394M (site-directed mutagenesis, mutation of a conserved residue involved in the proton transfer, kinetics compared to the wild-type) [ter Beek 2013]
Variants in Paracoccus denitrificans: Q398L (site-directed mutagenesis, mutation of a conserved residue involved in the proton transfer, kinetics compared to the wild-type) [ter Beek 2013]; E58Q (the mutation of the NorC subunit slows down the ensuing steady-state NO-reduction as compared to the wild type enzyme) [Kahle 2019]
Subunits in Paracoccus denitrificans: dimer (cytochrome bc complex, subunits named NorB and NorC) [Pinakoulaki 2002, Oubrie 2002, Girsch 1997]; dimer (NorC is a monoheme membrane-anchored c-type chromosome, NorB is a divergent member of heme-copper oxidases) [Butland 2001, Hendriks 2000]; dimer [Koutny 2000]; dimer (1 * 37000 + 1 * 17000, SDS-PAGE) [Girsch 1997]; dimer (1 * 34000 + 1 * 15000, SDS-PAGE) [Fujiwara 1996]; heterodimer (1 * 56000 + 1 * 17000) [Field 2008]; heterodimer (the enzyme forms a complex of two subunits, NorB and NorC. Subunit NorC is a membrane-anchored cytochrome c with one c-type heme, which presumably forms the site of electron entry. Subunit NorB subunit contains three redox centers: two b-type hemes (hemes b and b3) and a non-heme iron (FeB). Heme b3 and the non-heme iron form the binuclear center, where nitric oxide is bound and reduced, NorB homology structure modelling) [ter Beek 2013]
Molecular weight in Paracoccus denitrificans: 17000 Da (1 * 37000 + 1 * 17000, SDS-PAGE) [Girsch 1997]; 37000 Da (1 * 37000 + 1 * 17000, SDS-PAGE) [Girsch 1997]; 69500 Da (DNA sequence) [Girsch 1997]; 15000 Da (1 * 34000 + 1 * 15000, SDS-PAGE) [Fujiwara 1996]; 34000 Da (1 * 34000 + 1 * 15000, SDS-PAGE) [Fujiwara 1996]; 17000 Da (1 * 56000 + 1 * 17000) [Field 2008]; 56000 Da (1 * 56000 + 1 * 17000) [Field 2008]
pH optimum in Paracoccus denitrificans: 6 (in 20 mM bis-Tris propane buffer 8-fold more activity than at pH 8.5) [Field 2002]; 5 [Dermastia 1991]; 7.5 [Flock 2005]; 7.5-7.6 (assay at) [ter Beek 2013]
pH range in Paracoccus denitrificans: 6-8.5 [Thorndycroft 2007]; 6-10 [Collman 2006]
Temperature optimum in Paracoccus denitrificans: 30 °C (assay at) [ter Beek 2013]
Stability in Paracoccus denitrificans: 0.8% octyl glucoside is needed for solubilzation [Dermastia 1991]; active under aerobic conditions [Carr 1990a]; solubilized in dodecyl maltoside [Carr 1990b]; after one cycle of freezing to -20°C and thawing stable, after more cycles activity is lost [Carr 1989]
Storage in Paracoccus denitrificans: -20°C, stable [Dermastia 1991]; 4°C, 2 d, 50% activity, the inclusion of 0.01% 2-phenylethanol, 1 mM benzamidine and 100 nM pepstatin stabilizes [Dermastia 1991, Carr 1990b]; -20°C, stable for 2 months [Carr 1989]
Cloning in Paracoccus denitrificans: the water-soluble domain of NorC, cytochrome c type, expressed in Escherichia coli [Oubrie 2002]; cycA-promoter induced aerobic expression of the protein dimer in Paracoccus denitrificans, expression in Escherichia coli [Butland 2001]; expressed in Escherichia coli [Thorndycroft 2007, Flock 2005]; expressed in Escherichia coli JM109 cells [Field 2008]; gene norB and norC, recombinant expression in Escherichia coli strain JM109 [ter Beek 2013]
Purification in Paracoccus denitrificans: water-soluble NorC domain expressed in Escherichia coli [Oubrie 2002]; using detergent lauryl maltoside [Girsch 1997]; Q-Sepharose anion exchange chromatography [Flock 2005]; Q-Sepharose column chromatography and HiTrap chelating Sepharose column chromatography [Field 2008]; recombinant enzyme from Escherichia coli by solubilization with 1% w/v n-dodecyl-beta-D-maltoside, ultracentrifugation, and anion exchange chromatography [ter Beek 2013]
Application in Paracoccus denitrificans: environmental protection (removes cytotoxic nitrous oxide) [Field 2002]
Names used in Paracoccus denitrificans: NorCB [Wasser 2005, Groenberg 2004]; nitric oxide reductase [Thorndycroft 2007, Flock 2006, Blomberg 2006a, Collman 2006, Kapetanaki 2008]; NO reductase [Thorndycroft 2007, ter Beek 2013]; NOR [Thorndycroft 2007, Flock 2006, Flock 2005, Blomberg 2006a, Collman 2006, Kapetanaki 2008]; NO-reductase [Flock 2005]; respiratory nitric oxide reductase [Flock 2005, Field 2008]; NorB [Blomberg 2006a, Zumft 2005]; c-type nitric oxide reductase [Flock 2009]; cNOR [Flock 2009, ter Beek 2013, Blomberg 2017b, Kahle 2019]; NorBC [Field 2008]; cytochrome c-dependent NO reductase [ter Beek 2013, Kahle 2019]; cytochrome c dependent nitric oxide reductase [Blomberg 2017b]; cytochrome c dependent NOR [Blomberg 2017b]; NorB (catalytic subunit) [Kahle 2019]; NorC (subunit) [Kahle 2019]

Protein in Pseudomonas stutzeri: studied in [Koutny 2000, Hendriks 2000, Zumft 2005]; ZoBell strain, ATCC 14405 [Kastrau 1994, Heiss 1989]; strain ATCC 14405 [Shapleigh 1987]
Natural substrates and products in Pseudomonas stutzeri: 2 nitric oxide + reduced acceptor -> nitrous oxide + acceptor + H2O [Koutny 2000, Kastrau 1994, Heiss 1989, Shapleigh 1987]; 2 nitric oxide + reduced acceptor -> nitrous oxide + acceptor + H2O (cytochrome c as mediator) [Hendriks 2000]
Substrates and products in Pseudomonas stutzeri: 2 nitric oxide + reduced acceptor -> nitrous oxide + acceptor + H2O (as electron donors phenazine methosulfate, N,N,N',N'-tetramethyl-1,4-benzendiamine, N,N,N',N'-tetramethyl-1,4-benzendiamine together with horse cytochrome c) [Koutny 2000]; 2 nitric oxide + reduced acceptor -> nitrous oxide + acceptor + H2O (ascorbate/phenazine methosulfate as electron donors) [Heiss 1989]; N2O + phenazine methosulfate + H2O -> NO + reduced phenazine methosulfate [Heiss 1989]; 2 nitric oxide + reduced acceptor -> nitrous oxide + acceptor + H2O (ascorbate plus 2,3,5,6-tetramethyl-1,4-benzendiamine as electron donors) [Shapleigh 1987]; 2 nitric oxide + reduced acceptor -> nitrous oxide + acceptor + H2O [Zumft 2005]
Cofactors in Pseudomonas stutzeri: heme [Koutny 2000, Hendriks 2000, Kastrau 1994, Heiss 1989]; heme (heme b3-FeB) [Zumft 2005]
Metals and ions in Pseudomonas stutzeri: Fe (2 heme b, 1 heme c and 1 non-heme) [Koutny 2000]; Fe [Hendriks 2000, Kastrau 1994, Heiss 1989]; Fe3+ (Heme b3-FeB) [Zumft 2005]
Activators (+) in Pseudomonas stutzeri: cardiolipin [Kastrau 1994]; phosphatidylglycerol [Kastrau 1994]; n-octyl-beta-D-glucopyranoside (340% activity) [Heiss 1989]; n-octyl-beta-D-thioglucopyranoside (340% activity) [Heiss 1989]; Soybean phospholipids (340% activity) [Heiss 1989]
Inhibitors (-) in Pseudomonas stutzeri: NO (substrate inhibition) [Koutny 2000]; elaidic acid [Kastrau 1994]; linoleic acid [Kastrau 1994]; linolenic acid [Kastrau 1994]; oleic acid [Kastrau 1994]; palmitoleic acid [Kastrau 1994]; KCN [Heiss 1989]; Triton X-100 (5% Triton X-100 results in complete inactivation after 4-5 h) [Shapleigh 1987]
Ki in Pseudomonas stutzeri: 0.0065 mM for oleic acid [Kastrau 1994]; 0.0098 mM for palmitoleic acid [Kastrau 1994]; 0.0125 mM for linoleic acid [Kastrau 1994]; 0.014 mM for linolenic acid [Kastrau 1994]; 0.0235 mM for elaidic acid [Kastrau 1994]; 2.6 mM for KCN [Heiss 1989]
KM in Pseudomonas stutzeri: 0.002 mM for phenazine methosulfate [Heiss 1989]; 0.06 mM for NO [Heiss 1989]
Specific activity in Pseudomonas stutzeri: 60 µmol/min/mg (ascorbate and phenazine methosulfate as electron donors) [Kastrau 1994]; 11.8 µmol/min/mg [Heiss 1989]; 0.0021 µmol/min/mg (with ascorbate and 2,3,5,6-tetramethyl-1,4-benzoquinone as electron donors) [Shapleigh 1987]
Localisation in Pseudomonas stutzeri: membrane (binuclear reaction centre of the enzyme is localised inside the lipidic bilayer of the cytoplasmic membrane) [Koutny 2000]; membrane (integral membrane protein) [Hendriks 2000]; membrane [Shapleigh 1987]
Post-translational modification in Pseudomonas stutzeri: lipoprotein (contains cardiolipin, phosphatidylglycerol and phosphatidylethanolamine) [Kastrau 1994]
Subunits in Pseudomonas stutzeri: dimer (1 * 17000 + 1 * 38000, SDS-PAGE) [Koutny 2000, Kastrau 1994]; dimer (NorC is a monoheme membrane-anchored c-type chromosome, NorB is a divergent member of heme-copper oxidases) [Hendriks 2000]
Molecular weight in Pseudomonas stutzeri: 17000 Da (1 * 17000 + 1 * 38000, SDS-PAGE) [Koutny 2000, Kastrau 1994]; 38000 Da (1 * 17000 + 1 * 38000, SDS-PAGE) [Koutny 2000, Kastrau 1994]
pH optimum in Pseudomonas stutzeri: 4.8 [Kastrau 1994]; 5.2 (membrane-bound activity) [Heiss 1989]
pH range in Pseudomonas stutzeri: 4.8-6 (at pH 6.0 half of the activity of pH 4.8) [Kastrau 1994]
pH stability in Pseudomonas stutzeri: 6.5 (inactivation after 1 h at room temperature) [Kastrau 1994]
Stability in Pseudomonas stutzeri: a phospholipid is required for high catalytic activity [Kastrau 1994]
Storage in Pseudomonas stutzeri: 17°C, 0.1% laurylpropanediol-3-phosphorylcholine ether or 0.1% dodecylmaltoside, 8 days, 100% activity [Kastrau 1994]; 17°C, Triton X-100, 2 days, 100% activity [Kastrau 1994]
Names used in Pseudomonas stutzeri: respiratory NO reductase [Zumft 2005]

References:
[Pinakoulaki 2002] Pinakoulaki, E.; Gemeinhardt, S.; Saraste, M.; Varotsis, C. Nitric-oxide reductase. Structure and properties of the catalytic site from resonance Raman scattering (2002), J. Biol. Chem., 277, 23407-23413.
[Field 2002] Field, S.J.; Prior, L.; Roldan, M.D.; Cheesman, M.R.; Thomson, A.J.; Spiro, S.; Butt, J.N.; Watmough, N.J.; Richardson, D.J. Spectral properties of bacterial nitric-oxide reductase: Resolution of pH-dependent forms of the active site heme b3 (2002), J. Biol. Chem., 277, 20146-20150.
[Hendriks 2002] Hendriks, J.H.M.; Jasaitis, A.; Saraste, M.; Verkhovsky, M.I. Proton and electron pathways in the bacterial nitric oxide reductase (2002), Biochemistry, 41, 2331-2340.
[Oubrie 2002] Oubrie, A.; Gemeinhardt, S.; Field, S.; Marritt, S.; Thomson, A.J.; Saraste, M.; Richardson, D.J. Properties of a soluble domain of subunit C of a bacterial nitric oxide reductase (2002), Biochemistry, 41, 10858-10865.
[Butland 2001] Butland, G.; Spiro, S.; Watmough, N.J.; Richardson, D.J. Two conserved glutamates in the bacterial nitric oxide reductase are essential for activity but not assembly of the enzyme (2001), J. Bacteriol., 183, 189-199.
[Koutny 2000] Koutny, M. From no-confidence to nitric oxide acknowledgment: a story of bacterial nitric-oxide reductase (2000), Folia Microbiol. (Praha), 45, 197-203.
[Hendriks 2000] Hendriks, J.; Oubrie, A.; Castresana, J.; Urbani, A.; Gemeinhardt, S.; Saraste, M. Nitric oxide reductases in bacteria (2000), Biochim. Biophys. Acta, 1459, 266-273.
[Koutny 1999] Koutny, M.; Kucera, I. Kinetic analysis of substrate inhibition in nitric oxide reductase of Paracoccus denitrificans (1999), Biochem. Biophys. Res. Commun., 262, 562-564.
[Girsch 1997] Girsch, P.; de Vries, S. Purification and initial kinetic and spectroscopic characterization of NO reductase from Paracoccus denitrificans (1997), Biochim. Biophys. Acta, 1318, 202-216.
[Fujiwara 1996] Fujiwara, T.; Fukumori, Y. Cytochrome cb-type nitric oxide reductase with cytochrome c oxidase activity from Paracoccus denitrificans ATCC 35512 (1996), J. Bacteriol., 178, 1866-1871.
[Kastrau 1994] Kastrau, D.H.W.; Heiss, B.; Kroneck, P.M.H.; Zumft, W.G. Nitric oxide reductase from Pseudomonas stutzeri, a novel cytochrome bc complex. Phospholipid requirement, electron paramagnetic resonance and redox properties (1994), Eur. J. Biochem., 222, 293-303.
[Turk 1992] Turk, T.; Hollocher, T.C. Oxidation of dithiothreitol during turnover of nitric oxide reductase: evidence for generation of nitroxyl with the enzyme from Paracoccus denitrificans (1992), Biochem. Biophys. Res. Commun., 183, 983-988.
[Dermastia 1991] Dermastia, M.; Turk, T.; Hollocher, T.C. Nitric oxide reductase. Purification from Paracoccus denitrificans with use of a single column and some characteristics [published erratum appears in J Biol Chem 1991 Aug 25;266(24):16256] (1991), J. Biol. Chem., 266, 10899-10905.
[Carr 1990a] Carr, G.J.; Ferguson, S.J. Nitric oxide formed by nitrite reductase of Paracoccus denitrificans is sufficiently stable to inhibit cytochrome oxidase activity and is reduced by its reductase under aerobic conditions (1990), Biochim. Biophys. Acta, 1017, 57-62.
[Carr 1990b] Carr, G.J.; Ferguson, S.J. The nitric oxide reductase of Paracoccus denitrificans (1990), Biochem. J., 269, 423-429.
[Carr 1989] Carr, G.J.; Page, M.D.; Ferguson, S.J. The energy-conserving nitric-oxide-reductase system in Paracoccus denitrificans. Distinction from the nitrite reductase that catalyses synthesis of nitric oxide and evidence from trapping experiments for nitric oxide as a free intermediate during denitrification (1989), Eur. J. Biochem., 179, 683-692.
[Heiss 1989] Heiss, B.; Frunzke, K.; Zumft, W.G. Formation of the N-N bond from nitric oxide by a membrane-bound cytochrome bc complex of nitrate-respiring (denitrifying) Pseudomonas stutzeri (1989), J. Bacteriol., 171, 3288-3297.
[Shapleigh 1987] Shapleigh, J.P.; Davies, K.J.P.; Payne, W.J. Detergent inhibition of nitric-oxide reductase activity (1987), Biochim. Biophys. Acta, 911, 334-340.
[Carr 1988] Carr, G.J.; Ferguson, S.J. Nitric oxide reductase of Paracoccus denitrificans (1988), Biochem. Soc. Trans., 16, 187-188.
[Shapleigh 1985] Shapleigh, J.P.; Payne, W.J. Nitric oxide-dependent proton translocation in various denitrifiers (1985), J. Bacteriol., 163, 837-840.
[Wasser 2005] Wasser, I.M.; Huang, H.W.; Moenne-Loccoz, P.; Karlin, K.D. Heme/non-heme diiron(II) complexes and O2, CO, and NO adducts as reduced and substrate-bound models for the active site of bacterial nitric oxide reductase (2005), J. Am. Chem. Soc., 127, 3310-3320.
[Groenberg 2004] Groenberg, K.L.C.; Watmough, N.J.; Thomson, A.J.; Richardson, D.J.; Field, S.J. Redox-dependent open and closed forms of the active site of the bacterial respiratory nitric-oxide reductase revealed by cyanide binding studies (2004), J. Biol. Chem., 279, 17120-17125.
[Thorndycroft 2007] Thorndycroft, F.H.; Butland, G.; Richardson, D.J.; Watmough, N.J. A new assay for nitric oxide reductase reveals two conserved glutamate residues form the entrance to a proton-conducting channel in the bacterial enzyme (2007), Biochem. J., 401, 111-119.
[Flock 2006] Flock, U.; Reimann, J.; Adelroth, P. Proton transfer in bacterial nitric oxide reductase (2006), Biochem. Soc. Trans., 34, 188-190.
[Flock 2005] Flock, U.; Watmough, N.J.; Adelroth, P. Electron/proton coupling in bacterial nitric oxide reductase during reduction of oxygen (2005), Biochemistry, 44, 10711-10719.
[Blomberg 2006a] Blomberg, L.M.; Blomberg, M.R.; Siegbahn, P.E. Reduction of nitric oxide in bacterial nitric oxide reductase--a theoretical model study (2006), Biochim. Biophys. Acta, 1757, 240-252.
[Collman 2006] Collman, J.P.; Yan, Y.L.; Lei, J.; Dinolfo, P.H. Active-site models of bacterial nitric oxide reductase featuring tris-histidyl and glutamic acid mimics: influence of a carboxylate ligand on Fe(B) binding and the heme Fe/Fe(B) redox potential (2006), Inorg. Chem., 45, 7581-7583.
[Zumft 2005] Zumft, W.G. Nitric oxide reductases of prokaryotes with emphasis on the respiratory, heme-copper oxidase type (2005), J. Inorg. Biochem., 99, 194-215.
[Kapetanaki 2008] Kapetanaki, S.M.; Field, S.J.; Hughes, R.J.; Watmough, N.J.; Liebl, U.; Vos, M.H. Ultrafast ligand binding dynamics in the active site of native bacterial nitric oxide reductase (2008), Biochim. Biophys. Acta, 1777, 919-924.
[Flock 2009] Flock, U.; Lachmann, P.; Reimann, J.; Watmough, N.J.; Adelroth, P. Exploring the terminal region of the proton pathway in the bacterial nitric oxide reductase (2009), J. Inorg. Biochem., 103, 845-850.
[Field 2008] Field, S.J.; Thorndycroft, F.H.; Matorin, A.D.; Richardson, D.J.; Watmough, N.J. The respiratory nitric oxide reductase (NorBC) from Paracoccus denitrificans (2008), Methods Enzymol., 437, 79-101.
[ter Beek 2013] ter Beek, J.; Krause, N.; Reimann, J.; Lachmann, P.; Aedelroth, P. The nitric-oxide reductase from Paracoccus denitrificans uses a single specific proton pathway (2013), J. Biol. Chem., 288, 30626-30635 .
[Blomberg 2017b] Blomberg, M.R.A.; Aedelroth, P. The mechanism for oxygen reduction in cytochrome c dependent nitric oxide reductase (cNOR) as obtained from a combination of theoretical and experimental results (2017), Biochim. Biophys. Acta Bioenerg., 1858, 884-894 .
[Kahle 2019] Kahle, M.; Blomberg, M.R.A.; Jareck, S.; Aedelroth, P. Insights into the mechanism of nitric oxide reductase from a FeB-depleted variant (2019), FEBS Lett., 593, 1351-1359 .